Organism: Escherichia coli K-12 MG1655
General function: response to oxidative stress

## Gene Ontology
Function: integral component of plasma membrane; proton transport; response to oxidative stress; sugar:proton symporter activity

Protein: Putative metabolite transport protein YaaU (yaaU, b0045, UniProt P31679)